EC 2.4.2.22, xanthine phosphoribosyltransferase (SABIO-RK enzyme)
Other names: XMP:diphosphate 5-phospho-alpha-D-ribosyltransferase; Xan phosphoribosyltransferase; xanthosine 5'-phosphate pyrophosphorylase; xanthylate pyrophosphorylase; xanthylic pyrophosphorylase; XMP pyrophosphorylase; 5-phospho-alpha-D-ribose-1-diphosphate:xanthine phospho-D-ribosyltransferase; 9-(5-phospho-beta-D-ribosyl)xanthine:diphosphate 5-phospho-alpha-D-ribosyltransferase
Class: Transferases > Glycosyltransferases > Pentosyltransferases

Reactions measured:
- Diphosphate + XMP <-> 5-Phospho-alpha-D-ribose 1-diphosphate + Xanthine
- Diphosphate + GMP <-> Guanine + 5-Phospho-alpha-D-ribose 1-diphosphate
- Diphosphate + IMP <-> 5-Phospho-alpha-D-ribose 1-diphosphate + Hypoxanthine